A KEGG ortholog group

## Pathways
  MAPK signaling pathway - plant (map04016)
  Plant-pathogen interaction (map04626)

## Functional classification
  KEGG Orthology (KO) > Brite Hierarchies > Protein families: genetic information processing > Transcription factors
  Transcription factors > Eukaryotic type > Other transcription factors > WRKY

Name of this ortholog: WRKY transcription factor 33
KEGG ortholog K13424
Symbol: WRKY33

## Genes in model organisms
  Arabidopsis thaliana (thale cress): WRKY33
  Oryza sativa japonica (Japanese rice): OsJ_03928, 4338474, 4339092

## References
  Eulgem T et al. The WRKY superfamily of plant transcription factors. Trends Plant Sci 5:199-206 (2000) PMID:10785665
  Jiang Y and Deyholos MK. Functional characterization of Arabidopsis NaCl-inducible WRKY25 and WRKY33 transcription factors in abiotic stresses. Plant Mol Biol 69:91-105 (2009) PMID:18839316
